P. gingivalis uncapped core I-lipid A (penta-acylated) (cpd46256) in ModelSEED biochemistry

formula C146H266N5O73P5, charge -6, mass 3414.566; SMILES CCCCCCCCCCCCCCCC(=O)O[C@H](CCCCCCCCCCCC(C)C)CC(=O)N[C@H]1[C@H](OC[C@H]2O[C@H](OP(=O)([O-])[O-])[C@H](NC(=O)C[C@H](O)CCCCCCCCCCCC(C)C)[C@@H](OC(=O)C[C@H](O)CCCCCCCCCCCCC)[C@@H]2O)O[C@H](CO[C@]2(C(=O)[O-])C[C@@H](O[C@]3(C(=O)[O-])C[C@@H](O)[C@@H](O)[C@@H]([C@H](O)CO)O3)[C@@H](OP(=O)([O-])OC[C@H](CO[C@H]3O[C@H](CO)[C@@H](O)[C@@H](O)[C@H]3[NH3+])O[C@H]3O[C@H](CO)[C@@H](O)[C@H](O[C@H]4O[C@H](COP(=O)([O-])OCC[NH3+])[C@@H](O)[C@H](O[C@H]5O[C@H](COP(=O)([O-])OCC[NH3+])[C@@H](O)[C@H](O[C@H]6O[C@H](CO)[C@@H](O)[C@H](O)[C@@H]6O)[C@@H]5O)[C@@H]4O)[C@@H]3O)[C@@H]([C@H](O)CO)O2)[C@@H](OP(=O)([O-])[O-])[C@@H]1OC(=O)C[C@H](O)CCCCCCCCCC(C)C; InChIKey DMLUIURBHBYQJY-NPGJUSQMSA-H

MetaCyc CPD-24246

Formed in:
- 2 L-1-PHOSPHATIDYL-ETHANOLAMINE + P. gingivalis (alpha-D-mannosyl)4-[allosaminyl]-phosphoglycerol-lipid A (penta-acylated) <=> 2 1,2-Diacyl-sn-glycerol + P. gingivalis uncapped core I-lipid A (penta-acylated) (rxn58342)
Consumed in:
- 4 GDP-mannose + P. gingivalis uncapped core I-lipid A (penta-acylated) <=> 4 GDP + 4 H+ + P. gingivalis capped core I-lipid A (penta-acylated) (rxn59665)